Relations of Homo sapiens coproporphyrinogen III(4-) in Recon X, through Pathway Commons
The pairs below are inferred automatically from reactions and complexes. Any citations are for those, not for the pair itself.

coproporphyrinogen III(4-) is produced from coproporphyrin III [PMID 11281297]; uroporphyrinogen III(8-) [PMID 3015909, 6822570, 8644733, 9564029].
coproporphyrinogen III(4-) is used to produce coproporphyrin III [PMID 11281297]; protoporphyrinogen(2-) [PMID 666752, 8159699, 8407975, 16176984, 16258391].